Organism: Agrobacterium fabrum (strain C58 / ATCC 33970) (Agrobacterium tumefaciens (strain C58))

Sub-pathway: glycine from L-serine
Step 1 of 1: Serine hydroxymethyltransferase 1, gene glyA1 (Atu1165), UniProt Q8UG75, EC 2.1.2.1
  (6R)-5,10-methylene-5,6,7,8-tetrahydrofolate + glycine + H2O = (6S)-5,6,7,8-tetrahydrofolate + L-serine [RHEA:15481]
  Cofactors: pyridoxal 5'-phosphate
  Location: Cytoplasm
  Function: Catalyzes the reversible interconversion of serine and glycine with tetrahydrofolate (THF) serving as the one-carbon carrier. This reaction serves as the major source of one-carbon groups required for the biosynthesis of purines, thymidylate, methionine, and other important biomolecules. Also exhibits THF-independent aldolase activity toward beta-hydroxyamino acids, producing glycine and aldehydes, via a retro-aldol mechanism.
  Evidence for the pathway: by sequence model
Step 1 of 1: Serine hydroxymethyltransferase 2, gene glyA2 (Atu4314), UniProt Q8U7Y5, EC 2.1.2.1
  (6R)-5,10-methylene-5,6,7,8-tetrahydrofolate + glycine + H2O = (6S)-5,6,7,8-tetrahydrofolate + L-serine [RHEA:15481]
  Cofactors: pyridoxal 5'-phosphate
  Location: Cytoplasm
  Function: Catalyzes the reversible interconversion of serine and glycine with tetrahydrofolate (THF) serving as the one-carbon carrier. This reaction serves as the major source of one-carbon groups required for the biosynthesis of purines, thymidylate, methionine, and other important biomolecules. Also exhibits THF-independent aldolase activity toward beta-hydroxyamino acids, producing glycine and aldehydes, via a retro-aldol mechanism.
  Evidence for the pathway: by sequence model

Pathway: glycine biosynthesis (amino-acid biosynthesis) in Agrobacterium fabrum (strain C58 / ATCC 33970) (Agrobacterium tumefaciens (strain C58)).
